Organism: Chlamydia trachomatis serovar D (strain ATCC VR-885 / DSM 19411 / UW-3/Cx)

Member: Apolipoprotein N-acyltransferase, gene lnt (CT_534), UniProt O84539, EC 2.3.1.269
  N-terminal S-1,2-diacyl-sn-glyceryl-L-cysteinyl-[lipoprotein] + a glycerophospholipid = N-acyl-S-1,2-diacyl-sn-glyceryl-L-cysteinyl-[lipoprotein] + a 2-acyl-sn-glycero-3-phospholipid + H(+) [RHEA:48228]
  Location: Cell inner membrane; Multi-pass membrane protein
  Evidence for the pathway: by sequence model

Pathway: lipoprotein biosynthesis (N-acyl transfer) (protein modification) in Chlamydia trachomatis serovar D (strain ATCC VR-885 / DSM 19411 / UW-3/Cx).
